Caption: Oxygen-dependent regulation and activation of hypoxia-inducible factor-α (HIF-α). In the presence of normal oxygen levels (normoxia), HIF-α is rapidly degraded through the action of prolyl hydroxylase domain (PHD) enzymes. However, in the hypoxic intestinal environment, this degradation pathway is markedly inhibited, allowing HIF-α to accumulate and translocate into the nucleus. There, it interacts with the histone acetyltransferases CBP and p300, leading to the transcriptional activation of a range of target genes. Source: Reproduced from Archontakis-Barakakis, P.; Mavridis, T.; Chlorogiannis, D.D.; Barakakis, G.; Laou, E.; Sessler, D.I.; Gkiokas, G.; Chalkias, A. (2025) [8]. Intestinal oxygen utilisation and cellular adaptation during intestinal ischaemia-reperfusion injury. Clinical and translational medicine 2025, 15, e70136, © 2024 The Authors, licensed under CC BY 4.0 (https://creativecommons.org/licenses/by/4.0/, accessed on 30 July 2025). No changes were made. Available at: https://doi.org/10.1002/ctm2.70136, accessed on 30 July 2025. PHD: prolyl hydroxylase domain-containing proteins; HIF-α: hypoxia-inducible factor-α; VHL; von Hippel–Lindau tumor suppressor protein
Paper: Oxygen-Mediated Molecular Mechanisms Involved in Intestinal Ischemia and Reperfusion Injury. Paraschos Archontakis-Barakakis, et al. Int J Mol Sci. 2025 Sep;26(17). PMC12428213, F2
Pathway figure: Oxygen-dependent regulation and activation of hypoxia-inducible factorA (HIFA)
